Enzyme: Transferred to 1.14.14.29
EC 1.14.13.60
Class: Oxidoreductases > Acting on paired donors, with incorporation or reduction of molecular oxygen > With NADH or NADPH as one donor, and incorporation of one atom of oxygen into the other donor

Reactions in KEGG:
- Cholest-5-ene-3beta,26-diol + [Reduced NADPH---hemoprotein reductase] + Oxygen <=> 7alpha,27-Dihydroxycholesterol + [Oxidized NADPH---hemoprotein reductase] + H2O (R07372)

Comment:
- Transferred entry: 27-hydroxycholesterol 7alpha-monooxygenase. Now classified as EC 1.14.14.29, 25/26-hydroxycholesterol 7alpha-hydroxylase

History:
- EC 1.14.13.60 created 1999, deleted 2013
